Reaction: 2-oxobutanoate (MNXM159) + ATP (MNXM3) = 3-methylphosphoenolpyruvate (MNXM165395) + H(+) (MNXM1) + ADP (MNXM40333)
Mass and charge balanced.
Compounds:
- 2-oxobutanoate (MNXM159; chebi:16763), C4H5O3, charge -1, SMILES CCC(=O)C(=O)[O-]
- ATP (MNXM3; chebi:30616), C10H12N5O13P3, charge -4, SMILES NC1=NC=NC2=C1N=CN2[C@@H]1O[C@H](COP(=O)([O-])OP(=O)([O-])OP(=O)([O-])[O-])[C@@H](O)[C@H]1O
- 3-methylphosphoenolpyruvate (MNXM165395; metacycM:CPD0-1555), C4H4O6P, charge -3, SMILES C/C=C(\OP(=O)([O-])[O-])C(=O)[O-]
- H(+) (MNXM1; mnx:PROTON), H, charge 1, SMILES [H+]
- ADP (MNXM40333; chebi:456216), C10H12N5O10P2, charge -3, SMILES NC1=NC=NC2=C1N=CN2[C@@H]1O[C@H](COP(=O)([O-])OP(=O)([O-])[O-])[C@@H](O)[C@H]1O

The same reaction in each source database:
- SABIO-RK: ADP + (Z)-Phosphoenol-2-ketobutyrate = ATP + 2-Oxobutyrate

Names: pyruvate kinase
EC numbers: 2.7.1.40 (pyruvate kinase)
Source identifiers: SABIO-RK 9592
MetaNetX MNXR133827
